# Northienamycin
KEGG compound C17369

[Properties]
- Formula: C10H14N2O4S
- Exact mass: 258.0674
- Mol weight: 258.30

[Reactions]
- C20822 <=> Northienamycin (R10756)

[Pathways]
- Carbapenem biosynthesis (map00332)
- Biosynthesis of secondary metabolites (map01110)

[Cross-references]
- CAS: 77550-86-8
- PubChem: 96023722
- KNApSAcK: C00018525
- NIKKAJI: J2.806.285K
